Curated chemical-gene interactions, Comparative Toxicogenomics Database
Organism: Homo sapiens

The compound results in increased activity of protein:
- CASP8 (PMID 19536525)

Compound: brevetoxin (MeSH C053342)
